Target: PDK3
Organism: Homo sapiens
Identifier: Q15120
Protein name: [Pyruvate dehydrogenase (acetyl-transferring)] kinase isozyme 3, mitochondrial

Regulation collected from pathway and interaction resources:
1. HIF1A (Hypoxia-inducible factor 1-alpha) activates PDK3 [ACSN, Wang; PMID 18718909]
2. EPAS1 (Endothelial PAS domain-containing protein 1) regulates transcription of PDK3 [PAZAR; PMID 20061373]
3. HIF1A (Hypoxia-inducible factor 1-alpha) induces transcription of PDK3 [ARACNe-GTEx, GEREDB, TFe, DoRothEA confidence A; PMID 18718909]
4. PPARA (Peroxisome proliferator-activated receptor alpha) induces transcription of PDK3 [ExTRI, NTNU.Curated; PMID 17669420]
5. hsa-miR-494-3p targets the mRNA of PDK3 [miRTarBase; PMID 38400534]

Intercellular roles and location: intracellular, receptor